Regulon: LexA regulon
Organism: Frankia sp. CcI3
Source: RegPrecise 3
Regulator type: Transcription factor
Regulation mode: repressor
Size: 12 genes in 8 operons
Method: comparative genomics reconstruction; positions are relative to the first gene's start codon
Biological process: SOS response
Effector: DNA damage
Regulator family: LexA
Regulator locus tag: Francci3_3510
Regulog: LexA - Frankineae/Propionibacterineae/Pseudonocardiaceae

Regulated operons:
Operon lexA
  Sites: TCGAACCTTCGTTCGA at -267 (score 5); TCGAACGCGTGGTCGA at -251 (score 5.3); TCGAACAGACGTTTGA at -198 (score 5.4)
  lexA (Francci3_3510): SOS-response repressor and protease LexA (EC 3.4.21.88)
Operon uvrD
  Site: TCGAACGTACGATCGG at -22 (score 4.9)
  uvrD (Francci3_0647): ATP-dependent DNA helicase II
Operon PF02720
  Sites: CCGAACACATGGTCGA at -197 (score 5); TCGAACACATGTTCGG at 28 (score 5.6)
  PF02720 (Francci3_0067): HNH endonuclease
Operon dprA-xerC
  Site: CCGAGCGGGCATTCGA at -268 (score 4.1)
  dprA (Francci3_3584): DNA protecting protein DprA
  xerC (Francci3_3583): Site-specific DNA-tyrosine recombinase, XerC
Operon recA-recX
  Site: TCGAACGCATGTTCGT at -139 (score 5.4)
  recA (Francci3_3525): Recombinase A
  recX (Francci3_3524): Regulatory protein RecX
Operon dnaB
  Site: ACGAACATACGTTCGA at -50 (score 5.3)
  dnaB (Francci3_4518): Replicative DNA helicase (EC 3.6.1.-)
Operon hsdR
  Site: GAGAACGGCAGTACGA at -233 (score 3.7)
  hsdR (Francci3_0194): Type I restriction-modification system, restriction subunit R (EC 3.1.21.3)
Operon ruvC-ruvA-ruvB
  Site: TCGAACGAATGTTCTT at -40 (score 4.5)
  ruvC (Francci3_1369): Crossover junction endodeoxyribonuclease RuvC (EC 3.1.22.4)
  ruvA (Francci3_1370): Holliday junction DNA helicase RuvA
  ruvB (Francci3_1371): Holliday junction DNA helicase RuvB
